GNAI3 (Homo sapiens): relations recorded in NCI Pathway Interaction Database
Pathway Commons derived these pairs by rule from the database's reactions. Any PMIDs belong to those reactions, and may not test the pair.

GNAI3 catalyses a step that follows the step catalysed by AGT [PMID 1883394, 8125934, 9846481, 10677043, 11287959, 11355880 and 11 more]; PTP4A3 [PMID 1883394, 8125934, 9846481, 10677043, 11287959, 11355880 and 11 more].